Organism: Homo sapiens
Source: DisGeNet, disease

Members (4):
RDH12, RPE65, RPGR, RPGRIP1

Category: Retinal Dystrophies